Pathway figure: Silencing oncogene cell division cycle associated 5 induces apoptosis and G1 phase arrest of non‐small cell lung cancer cells via p53‐p21 signaling pathway
Paper: Silencing oncogene cell division cycle associated 5 induces apoptosis and G1 phase arrest of non‐small cell lung cancer cells via p53‐p21 signaling pathway. Wei Shen, et al. J Clin Lab Anal. 2022 May;36(5):e24396. PMC9102649, F4
Text mining of the figure suggests these Homo sapiens genes: CDK6, CDK4, CDK2, CDCA5

Caption: Schematic diagram of CDCA5 regulating G1 arrest in NSCLC cells by mediating the p53‐p21 signaling pathway
